MNXR167861: reaction in the MetaNetX namespace

Reaction: 1-hexadecanoylglycerone 3-phosphate (MNXM1061) + (9Z,12Z,15Z)-octadecatrien-1-ol (MNXM27889) = hexadecanoate (MNXM108) + 1-O-(9Z,12Z,15Z)-octadecatrienylglycerone 3-phosphate (MNXM146824) + H(+) (MNXM1)
Mass and charge balanced.
Compounds:
- 1-hexadecanoylglycerone 3-phosphate (MNXM1061; chebi:58303), C19H35O7P, charge -2, SMILES CCCCCCCCCCCCCCCC(=O)OCC(=O)COP(=O)([O-])[O-]
- (9Z,12Z,15Z)-octadecatrien-1-ol (MNXM27889; chebi:77474), C18H32O, charge 0, SMILES CC/C=C\C/C=C\C/C=C\CCCCCCCCO
- hexadecanoate (MNXM108; chebi:7896), C16H31O2, charge -1, SMILES CCCCCCCCCCCCCCCC(=O)[O-]
- 1-O-(9Z,12Z,15Z)-octadecatrienylglycerone 3-phosphate (MNXM146824; chebi:77475), C21H35O6P, charge -2, SMILES CC/C=C\C/C=C\C/C=C\CCCCCCCCOCC(=O)COP(=O)([O-])[O-]
- H(+) (MNXM1; mnx:PROTON), H, charge 1, SMILES [H+]

The same reaction in each source database:
- Rhea 40707: (9Z,12Z,15Z)-octadecatrien-1-ol + 1-hexadecanoylglycerone 3-phosphate = 1-O-(9Z,12Z,15Z)-octadecatrienylglycerone 3-phosphate + hexadecanoate + H(+)
